CCL18 signaling
Homo sapiens pathway, WikiPathways WP5097
Classified as: signaling pathway

A multi-cellular molecular signaling and functional network map of C-C Motif Chemokine Ligand 18 (CCL18): A chemokine with immunosuppressive and pro-tumor function

How the pathway is wired (the order is not curated; it follows the arrows of the diagram):
1. CCL18 leads to (CCR1, CCR2, CCR4, CCR5) (dashed line)
2. (CCR1, CCR2, CCR4, CCR5) leads to Abrogates chemotactic responses induced by their ligands (dashed line)
3. GPER1 leads to CXCR4 (dashed line)
4. PITPNM3 {P} leads to (CXCL8, VEGFA, TIMP1, IL6, CCL2, CCL3, TIMP2, TGFB1, FGF2) (dashed line)
5. PITPNM3 {P} leads to (TGFB1 (MMP2), IL10) (dashed line)
6. PITPNM3 {P} leads to ITGB1 {T789, T788} (dashed line)
7. PITPNM3 {P} leads to Histamine (dashed line)
8. PITPNM3 {P} leads to PTK2B {Y402}
9. PITPNM3 {P} leads to Gi-alpha dependent (dashed line)
10. PITPNM3 {P} leads to ANXA2 {Y24} (dashed line)
11. PITPNM3 {P} leads to ARF6 {GTP} (dashed line)
12. PITPNM3 {P} leads to ASAP3 {AcK311} (dashed line)
13. PITPNM3 {P} leads to JAK2 {Y1007, Y1008} (dashed line)
14. PITPNM3 {P} leads to ELMO1 (dashed line)
15. PITPNM3 {P} leads to PLCG1 {P} (dashed line)
16. PITPNM3 {P} leads to PIK3R1 {Y467} (dashed line)
17. PITPNM3 {P} leads to KAT2B (dashed line)
18. PITPNM3 {P} -> ITPKB (transcription/translation) (dashed line)
19. PITPNM3 {P} -> NRAS (transcription/translation) (dashed line)
20. PITPNM3 {P} leads to AKT1 {T308, S473} (dashed line)
21. PITPNM3 {P} leads to (MAPK8 {T183, Y185}, MAPK9 {Y185, T183}) (dashed line)
22. PITPNM3 {P} leads to (MAPK3 {T202, Y204}, MAPK1 {T185, Y187}) (dashed line)
23. PITPNM3 {P} leads to LIMK1 {T508} (dashed line)
24. PITPNM3 {P} leads to PRKCD (dashed line)
25. PITPNM3 {P} leads to PTK2B {Y402} (dashed line)
26. PITPNM3 {P} leads to IKBKB {S177, S181} (dashed line)
27. PITPNM3 {P} leads to CHUK {S176, S180} (dashed line)
28. PITPNM3 {P} leads to ASAP1 {Y782} (dashed line)
29. PITPNM3 {P} leads to SP1 {P} (dashed line)
30. PITPNM3 {P} -> PTK2 (NEFL) RNA (transcription/translation) (dashed line)
31. PITPNM3 {P} -> MTDH RNA + LIN28A (transcription/translation) (this step -> (hsa-miR-98-5p, hsa-miR-27b-3p, hsa-miR-92b, hsa-miR-26b, hsa-miR-877, hsa-miR-27a, hsa-miR-106a, hsa-miR-17, hsa-miR-20b, hsa-let-7e RNA, hsa-miR-20a, hsa-let-7b RNA, hsa-let-7d RNA) (transcription/translation); dashed line)
32. PITPNM3 {P} leads to SMAD2 {P} (dashed line)
33. PITPNM3 {P} leads to SMAD3 {P} (dashed line)
34. PITPNM3 {P} -> (MAD1L1, CREB1, FOS, CDC25C) (transcription/translation) (dashed line)
35. PITPNM3 {P} -> FN1 RNA (transcription/translation) (dashed line)
36. PITPNM3 {P} -> (LDHA RNA, LDHB RNA, SLC2A1 RNA, HIF1A RNA, MYC RNA) (transcription/translation) (dashed line)
37. PITPNM3 {P} -> (KITLG, CASP8, IL15) (transcription/translation) (dashed line)
38. PITPNM3 {P} -> (CDH1 RNA, VIM RNA, ALDH1 RNA, SNAI2 RNA, SNAI1 RNA, CD44 RNA, PROM1 RNA) (transcription/translation) (dashed line)
39. PITPNM3 {P} leads to (FAM74A4 (VCAM1) RNA, lnc-FLNA-1 RNA, TCRB (VCAM1) RNA, TTLL3 (VCAM1) RNA, HIPK1-AS1 RNA, lnc-MACC1-1 RNA, MTERF4 RNA, lnc-SLC35A5-1 RNA, LINC02245 RNA, lnc-COL5A1-3 RNA, ATE1-AS1 (ATE1OSP) RNA, GOLGA6L17P RNA, LINC01881 RNA, lnc-ASAP2-5 RNA, TFAP2A RNA, ATF3 RNA, STAT1 RNA, EP300 RNA, TEAD4 RNA) (dashed line)
40. PITPNM3 {P} -> HOTAIR RNA (transcription/translation) (dashed line)
41. PITPNM3 {P} -> (SNAI1 RNA, CDH1 RNA, CD44 RNA) (transcription/translation) (dashed line)
42. PITPNM3 {P} leads to Switching of CD4+CD45RO+CD25- T cells into CD4+CD25+Foxp3+ regulatory T cells (dashed line)
43. PITPNM3 {P} leads to Proliferation of HSC6 and CAL27 cells (dashed line)
44. PITPNM3 {P} leads to Proliferation, invasion and iigration of Skov3 cells (dashed line)
45. PITPNM3 {P} leads to Proliferation and differentiation in Tu686, 6-10B and FaDu cells (dashed line)
46. PITPNM3 {P} leads to F-actin polymerization in Th2 cells (dashed line)
47. PTK2B {Y402} leads to SRC {Y419} (dashed line)
48. PTK2B {Y402} leads to PTK2 {Y397} (dashed line)
49. PTK2B {Y402} leads to ASAP1 {Y782}
50. PTK2 {Y397} leads to ITGB1 {T789, T788} (dashed line)
51. PTK2 {Y397} leads to Migration of CaOV3 and OVCAR3 cells (dashed line)
52. PTK2 {Y397} leads to Enhances ECM adherence of MDA-MB-231 cells (dashed line)
53. PTK2 {Y397} leads to Migration and invasion of MDA-MB-231 cells (dashed line)
54. Gi-alpha dependent leads to Ca²⁺ (dashed line)
55. Ca²⁺ leads to PRKCA {P} (dashed line)
56. Ca²⁺ leads to PRKCZ {P} (dashed line)
57. PRKCA {P} leads to MAPK1 {T185, Y187} (dashed line)
58. PRKCA {P} leads to PRKCA {P} (dashed line)
59. MAPK1 {T185, Y187} leads to CHUK {S176, S180} (dashed line)
60. CHUK {S176, S180} leads to NFKBIA {S32} (dashed line)
61. NFKBIA {S32} leads to RELA {S536}
62. RELA {S536} leads to RELA {S536} (dashed line)
63. RELA {S536} -> LIN28B (transcription/translation) (dashed line)
64. RELA {S536} -> VCAM1 RNA (transcription/translation) (dashed line)
65. RELA {S536} -> ACTA2 RNA (transcription/translation) (dashed line)
66. RELA {S536} leads to hsa-miR-21-5p (MIR21) (dashed line)
67. RELA {S536} -> SNAI1 (transcription/translation) (dashed line)
68. RELA {S536} -> MMP3 (transcription/translation) (dashed line)
69. RELA {S536} leads to Adhesion, migration and invasion of MCF-7 cells (dashed line)
70. RELA {S536} leads to Metastasis and EMT in Tu686, 6-10B and FaDu cells (dashed line)
71. LIN28B -> hsa-miR-98-5p (transcription/translation) (dashed line)
72. hsa-miR-98-5p leads to (CDH1, VIM) (dashed line)
73. (CDH1, VIM) leads to EMT and invasion of MDA-MB-231 and MCF-7 cells (dashed line)
74. VCAM1 RNA leads to VCAM1 (dashed line)
75. VCAM1 leads to Migration and invasion of PANC-1 and Capan-2 cells Maintenance of the Warburg effect (dashed line)
76. ACTA2 RNA leads to ACTA2 (dashed line)
77. ACTA2 leads to Myofibroblast differentiation of breast phyllodes tumors (dashed line)
78. hsa-miR-21-5p (MIR21) -> PTEN RNA (transcription/translation) (dashed line)
79. PTEN RNA leads to PTEN (dashed line)
80. PTEN inhibits AKT1 {T308, S473} (dashed line)
81. AKT1 {T308, S473} leads to MTOR {S2448, S2481} (dashed line)
82. AKT1 {T308, S473} inhibits GSK3B {S9} + Migration and tube formation in HUVECs (this step -> SNAI1 (transcription/translation); this step -> (SNAI1, SNAI2, TWIST1, ZEB1, ZEB2) (transcription/translation); dashed line)
83. MTOR {S2448, S2481} leads to SNAI2 (dashed line)
84. MTOR {S2448, S2481} -> KIF5B RNA (transcription/translation) (dashed line)
85. SNAI2 -> (POU5F1, BMI1) (transcription/translation) (dashed line)
86. SNAI2 -> (CDH1 RNA, CDH2 RNA) (transcription/translation) (dashed line)
87. (POU5F1, BMI1) leads to Induces stem cell-like characteristics in HSC6, CAL33 and SCC15 cells (dashed line)
88. (CDH1 RNA, CDH2 RNA) leads to EMT in HSC6 and CAL33 cells (dashed line)
89. KIF5B RNA leads to KIF5B (dashed line)
90. KIF5B -> (TWIST1 RNA, CDH1 RNA, CDH2 RNA, VIM RNA) (transcription/translation) (dashed line)
91. ANXA2 {Y24} leads to ITGB1 {T789, T788} (dashed line)
92. ANXA2 {Y24} leads to AKT1 {T308, S473} (dashed line)
93. ANXA2 {Y24} leads to Adhesion and F-actin polymerization (dashed line)
94. Adhesion and F-actin polymerization leads to Migration of MDA-MB-231 and SKBR3 cells (dashed line)
95. ARF6 {GTP} leads to ARF6 rich membrane protrusions (dashed line)
96. ASAP3 {AcK311} leads to ARF6 {GTP}
97. ASAP3 {AcK311} leads to ASAP3 {AcK311} (dashed line)
98. ASAP3 {AcK311} leads to Motility of MDA-MB-231 cells (dashed line)
99. JAK2 {Y1007, Y1008} leads to STAT3 {Y705} (dashed line)
100. STAT3 {Y705} -> (CDH1, CDH2, ZEB2) (transcription/translation) (dashed line)
101. STAT3 {Y705} -> (MT-CO2 (COX2) RNA, CSF2 RNA, MMP9 RNA, CDH1 RNA) (transcription/translation) (dashed line)
102. (CDH1, CDH2, ZEB2) leads to Proliferation, migration, invasion and EMT in HSC6 and CAL27 cells (dashed line)
103. ELMO1 leads to ITGB1 {T789, T788} (dashed line)
104. ELMO1 leads to RAC1 {GTP} (dashed line)
105. ELMO1 leads to Invasion and migration of A549 and H1299 cells (dashed line)
106. RAC1 {GTP} leads to Polymerization of F-actin and Cytoskeleton reorganization in A549 and H1299 cells (dashed line)
107. PLCG1 {P} leads to Ca²⁺ (dashed line)
108. KAT2B leads to EZR {AcK253, AcK258, AcK263, AcK60}
109. KAT2B leads to ASAP3 {AcK311}
110. (MAPK8 {T183, Y185}, MAPK9 {Y185, T183}) leads to In OS-RC-2 and ACHN cells (dashed line)
111. (MAPK3 {T202, Y204}, MAPK1 {T185, Y187}) -> COL1A2 RNA (transcription/translation) (dashed line)
112. COL1A2 RNA leads to COL1A2 (dashed line)
113. COL1A2 leads to Production of Collagen in fibroblasts (dashed line)
114. LIMK1 {T508} leads to CFL1 {S3} (dashed line)
115. CFL1 {S3} leads to Cytoskeleton reorganization in MDA-MB-231 cells (dashed line)
116. PRKCD leads to CHUK {S176, S180} (dashed line)
117. PRKCD leads to STAT3 {Y705} (dashed line)
118. PTK2B {Y402} leads to PTK2B {Y402} (dashed line)
119. IKBKB {S177, S181} leads to NFKBIA {S32} (dashed line)
120. ASAP1 {Y782} leads to ASAP1 {Y782} (dashed line)
121. ASAP1 {Y782} leads to IKBKB
122. IKBKB leads to IKBKB {S177, S181} (dashed line)
123. SP1 {P} -> COL1A1 (transcription/translation) (dashed line)
124. COL1A1 leads to Collagen production in pulmonary fibroblasts (dashed line)
125. PTK2 (NEFL) RNA leads to PTK2 {Y397} (dashed line)
126. MTDH RNA leads to MTDH (dashed line)
127. MTDH leads to CHUK {S176, S180} (dashed line)
128. (CDH1 RNA, VIM RNA, ALDH1 RNA, SNAI2 RNA, SNAI1 RNA, CD44 RNA, PROM1 RNA) leads to (CDH1, VIM) (dashed line)
129. (CDH1 RNA, VIM RNA, ALDH1 RNA, SNAI2 RNA, SNAI1 RNA, CD44 RNA, PROM1 RNA) leads to Induction of EMT and stemness in Tu686 and FaDu cells (dashed line)
130. (CDH1, VIM) leads to Induction of EMT and stemness in Tu686 and FaDu cells (dashed line)
131. HOTAIR RNA leads to Invasion in HEEC,ECA109, KYSE30, KYSE140 KYSE510, and TE-1 cells (dashed line)
132. (SNAI1 RNA, CDH1 RNA, CD44 RNA) leads to Migration and invasion of BxPC-3 and PANC-1 cells (dashed line)
133. CCR8 leads to ITGAL (dashed line)
134. CCR8 leads to CCR8 (dashed line)
135. CCR8 leads to Ca²⁺ (dashed line)
136. CCR8 leads to ARNT (AK4) (dashed line)
137. CCR8 -> (VEGFC RNA, CDH1 RNA, MMP2) (transcription/translation) (dashed line)
138. ARNT (AK4) -> LDHA RNA (transcription/translation) (dashed line)
139. (VEGFC RNA, CDH1 RNA, MMP2) leads to (VEGFC, CDH1 RNA, MMP2) (dashed line)
140. (VEGFC, CDH1 RNA, MMP2) leads to Migration and invasion of 5637 bladder cancer cells (dashed line)
141. PM leads to CY
142. EZR {AcK253, AcK258, AcK263, AcK60} leads to PIP2 (dashed line)
143. EZR {AcK253, AcK258, AcK263, AcK60} leads to EZR {AcK263, AcK60, AcK258, AcK253} (dashed line)
144. EZR {AcK263, AcK60, AcK258, AcK253} leads to Directional migration of MDA-MB-231 cells (dashed line)
145. PIK3R3 {Y199} leads to AKT1 {T308, S473} (dashed line)
146. CY leads to PM
147. ARF6 {GTP} leads to ARF6 {GTP} (dashed line)
148. CY leads to NU
149. EP300 RNA -> EP300 (transcription/translation) (dashed line)
150. EP300 -> UCA1 RNA (transcription/translation) (dashed line)
151. UCA1 RNA leads to Proliferation and migration of MG63 and 143B osteosarcoma cells (dashed line)
152. FOS leads to In OS-RC-2 and ACHN cells (dashed line)
153. LDHB RNA leads to (LDHA, LDHB) (dashed line)
154. (LDHA, LDHB) leads to Lactate production in PC3 cells (dashed line)
155. IL15 leads to Hematopoiesis in myeloid long-term bone marrow cultures (dashed line)
156. CDH1 RNA leads to EMT in Tu686, 6-10B and FaDu cells (dashed line)
157. (SNAI1, SNAI2, TWIST1, ZEB1, ZEB2) leads to EMT in MDA-MB-231 and MCF-7 cells (dashed line)
158. (VIM, CDH5, FN1, SNAI1) leads to Endothelial-Mesenchymal Transformation (EndMT) in HUVECs (dashed line)
159. VIM RNA leads to (TWIST1, CDH1, CDH2, VIM) (dashed line)
160. (TWIST1, CDH1, CDH2, VIM) leads to EMT in Ishikawa cells (dashed line)
161. (MMP3, CDH1, SNAI2) leads to Invasion and migration of MGC-803, GES-1 and MKN28 cells (dashed line)
162. CDH1 RNA leads to Tumor-associated macrophage-induced metastasis of MDA-MB-231 cells (dashed line)
163. CDH1 leads to Migration & invasion of SMMC-7721 cells (dashed line)
164. LINC00319 RNA -> hsa-miR-199a-5p (transcription/translation) (dashed line)
165. hsa-miR-199a-5p -> FZD4 RNA (transcription/translation) (dashed line)
166. FZD4 RNA leads to FZD4 (dashed line)
167. FZD4 leads to Proliferation, and metastasis of HSC6 oral carcinoma cells (dashed line)
168. Dissociation -- Dissociation

Also drawn, without a connecting line: VEGFA; TIMP2; CCL3; CCL2; IL10; TIMP1; TGFB1 (MMP2); FGF2; TGFB1; IL6; CXCL8; MAPK8 {T183, Y185}; MAPK9 {Y185, T183}; MAPK3 {T202, Y204}; TFAP2A RNA; CDC25C; TEAD4 RNA; MAD1L1; CREB1; STAT1 RNA; ATF3 RNA; MTERF4 RNA; SLC2A1 RNA; VEGFC RNA; CDH1 RNA; CASP8; TCRB (VCAM1) RNA; HIF1A RNA; MMP2; VIM RNA; KITLG; ZEB2; TTLL3 (VCAM1) RNA; MYC RNA; POU5F1; CDH2 RNA; ALDH1 RNA; CDH2; TWIST1 RNA; SNAI1; BMI1; SNAI1 RNA; CDH1; SNAI2; SNAI2 RNA; lnc-MACC1-1 RNA; MMP9 RNA; FN1; TWIST1; PROM1 RNA; lnc-SLC35A5-1 RNA; CSF2 RNA; VIM; ZEB1; hsa-miR-27b-3p; CD44 RNA; LINC01881 RNA; MT-CO2 (COX2) RNA; CDH5; hsa-miR-92b; ATE1-AS1 (ATE1OSP) RNA; hsa-miR-17; HIPK1-AS1 RNA; VEGFC; hsa-miR-20b; GOLGA6L17P RNA; LDHA; hsa-miR-26b; lnc-ASAP2-5 RNA; PPM1K-DT RNA; lnc-GOLGA8Q-1 RNA; LDHB; hsa-miR-27a; VASH1-AS1 RNA; FAM74A4 (VCAM1) RNA; LINC00266-3 (SEPTIN14P6) RNA; LINC01361 RNA; hsa-let-7b RNA; LINC00467 RNA; lnc-FLNA-1 RNA; MYOSLID-AS1 RNA; lnc-SLC16A3-3 RNA; lnc-ZFP37-1 RNA; hsa-let-7e RNA; LINC02582 RNA; lnc-ESRRB-1 RNA; LINC00649 RNA; lnc-COL5A1-3 RNA; LINC01770 RNA; hsa-let-7d RNA; RAD51-AS1 RNA; lnc-RGMA-3 RNA; lnc-DENND3-2 RNA; LINC00629 RNA; LINC02245 RNA; hsa-miR-106a; ECI2-DT RNA; MIAT RNA; lnc-SSU72P8-2 RNA; lnc-ZBTB20-1 RNA; hsa-miR-20a; lnc-SCN8A-1 RNA; LINC01357 RNA; LINC00974 RNA; lnc-FANCM-1 RNA; hsa-miR-877; BCYRN1 RNA; LINC01089 RNA; lnc-PMAIP1-9 RNA; ATP6VOE2-AS1 RNA; POT1-AS1 RNA; lnc-PYGL-1 RNA; lnc-U2AF2-2 RNA; PRKAR1B-AS1 RNA

Members (155): ASAP3, EZR, FZD4, CCR6, GSK3B, PLCG1, PITPNM3, CCR8, VIM, CDH5, CDH1, MAPK3, CHUK, MAPK1, HOTAIR, STAT3, AKT1, CDH2, FN1, PRKCZ, ITPKB, PTK2B, SRC, PTK2, ITGA5, ITGB1, ANXA2, GPER1, VCAM1, RELA, ZEB2, JAK2, MTDH, NFKBIA, VEGFC, MMP2, HIPK1-AS1, MTERF4, UCA1, LINC02245, ATE1OSP, GOLGA6L17P, LINC01881, TFAP2A, ATF3, STAT1, EP300, TEAD4, LINC00319, LINC01357, MYOSLID-AS1, MIAT, LINC00649, VASH1-AS1, SEPTIN14P6, LINC01089, RAD51-AS1, LINC02582, LINC00467, ECI2-DT, LINC00629, LINC01770, LINC01361, PPM1K-DT, PRKAR1B-AS1, LINC00974, POT1-AS1, BCYRN1, IKBKB, ARF6, IKBKG, KAT2B, ASAP1, MMP3, SNAI2, KITLG, CXCL8, SNAI1, CASP8, VEGFA, TIMP1, IL6, NRAS, LIN28B, hsa-miR-98-5p, hsa-miR-27b-3p, NEFL, SP1, SMAD2, SMAD3, COL1A1, IL15, CCL2, CCL3, TIMP2, TGFB1, FGF2, MAD1L1, CREB1, FOS, MAPK8, MAPK9, ELMO1, KIF5B, COX2, CSF2, MMP9, CXCR4, MTOR, ACTA2, MIR21, PRKCA, COL1A2, CCR3, CCR1, CCR2, CCR4, CCR5, RAC1, POU5F1, BMI1, PRKCD, TWIST1, ALDH1, CD44, LIN28A, ZEB1, LIMK1, CFL1, ITGAL, ITGB2, IL10, PIK3R3, PIK3R1, PTEN, hsa-miR-92b, hsa-miR-26b, hsa-miR-877, hsa-miR-27a, hsa-miR-106a, hsa-miR-17, hsa-miR-20b, hsa-let-7e, hsa-miR-20a, hsa-let-7b, hsa-let-7d, CCL18, CDC25C, PROM1, LDHA, LDHB, SLC2A1, HIF1A, MYC, AK4

Compounds: Ca²⁺ (PubChem-substance 271), PIP2 (ChEBI 37328), Histamine (ChEBI 18295)

Diagram labels: CCL18 Signaling Pathway; Antagonistic activity; Releasefrom leukocytes; Modulation of CXCR4 activity; Activation of LFA-1 in polarised Th2-cells; Secretion in memory CD4+ T cells; Secretion from monocytes/macrophages that support hematopoiesis; Integrin clustering; Figure Legend; Attenuation of PIP2 binding associated activation of Ezrin by acetylation; Plasma membrane; Cytoplasm; Nucleus; Small molecule / metabolite; Molecule; Receptor internalization; Release of intracellular; Protein; RNA; Protein complex; Protein 1; Group of genes or proteins from a study or gene family; Protein 2; PTM; Post-Translational Modification; Decreased expression of PTEN (inhibitor of AKT activity) regulated by hsa-miR-21-5p; Phosphosites; mRNAs; Acetylation sites; Protein-protein interactions; Protein-protein dissociation; Acetylation; Nuclear; Reported to be CCR8-mediated; Reported to be PITPNM3-mediated; Leads to through known unknown mechanisms (Multiple colored edges to disctinguish the crossing edges); Post-transcriptional regulation of hsa-miR-98-5p; LncRNAs; Protein transport across cellular compartments; Leads to transcriptional or translational regulation; Inhibition of activity; Negative regulation of hsa-miR-199a-5p leading to the increased expression of FZD4(towards Wnt/beta-catenin signaling)
Literature for components:
- MAPK3 {T202, Y204}: PMID 26244871
References:
- Nibbs RJ et al. (2000) C-C chemokine receptor 3 antagonism by the beta-chemokine macrophage inflammatory protein 4, a property strongly enhanced by an amino-terminal alanine-methionine swap. J Immunol. PMID 10640766
- Krohn SC et al. (2013) CCL18 exhibits a regulatory role through inhibition of receptor and glycosaminoglycan binding. PLoS One. PMID 23951310
- Lin X et al. (2015) CCL18-mediated down-regulation of miR98 and miR27b promotes breast cancer metastasis. Oncotarget. PMID 26244871